polyphenon E
Homo sapiens, Comparative Toxicogenomics Database, MeSH C472086

Polyphenon E results in increased expression of protein:
- BAX, BBC3, CDKN1A, FAS, TP53 (PMID 23285096)

Polyphenon E results in decreased expression of protein:
- BIRC3, HDAC1, HDAC2, HDAC3, XIAP (PMID 23285096)

Polyphenon E results in increased cleavage of protein:
- BID, CASP3, CASP8, CASP9 (PMID 23285096)

Polyphenon E results in decreased phosphorylation of protein:
- AKT1, BAD (PMID 23285096)

Polyphenon E results in increased phosphorylation of protein:
- FADD (PMID 23285096)

Interactions in context:
- 2-(4-morpholinyl)-8-phenyl-4H-1-benzopyran-4-one promotes the reaction [polyphenon E results in decreased phosphorylation of AKT1 protein] (PMID 23285096)
- polyphenon E promotes the reaction [2-(4-morpholinyl)-8-phenyl-4H-1-benzopyran-4-one results in decreased phosphorylation of AKT1 protein] (PMID 23285096)
- 2-(4-morpholinyl)-8-phenyl-4H-1-benzopyran-4-one promotes the reaction [polyphenon E results in decreased phosphorylation of BAD protein] (PMID 23285096)
- polyphenon E promotes the reaction [2-(4-morpholinyl)-8-phenyl-4H-1-benzopyran-4-one results in decreased phosphorylation of BAD protein] (PMID 23285096)
- pyrazolanthrone inhibits the reaction [polyphenon E results in increased phosphorylation of FADD protein] (PMID 23285096)
- TP53 mutant form promotes the reaction [polyphenon E results in decreased expression of HDAC1 protein] (PMID 23285096)
- TP53 mutant form promotes the reaction [polyphenon E results in decreased expression of HDAC2 protein] (PMID 23285096)
- TP53 mutant form promotes the reaction [polyphenon E results in decreased expression of HDAC3 protein] (PMID 23285096)
